MNXR201078: reaction in the MetaNetX namespace

Reaction: L-seryl-[protein] (MNXM1091328) + heptanoyl-CoA (MNXM1104615) = O-heptanoyl-L-seryl-[protein] (MNXM1563268) + CoA (MNXM727276)
Not balanced or not checked.

The same reaction in each source database:
- Rhea 68288: heptanoyl-CoA + L-seryl-[protein] = O-heptanoyl-L-seryl-[protein] + CoA
